ZNF187: innate immunity interactions
Curated in InnateDB. Organism: Homo sapiens.

ZNF187 interacts with KBTBD6 (physical association). anti tag coimmunoprecipitation, epithelial cell, embryonic kidney cell line, PMID 26186194
ZNF187 interacts with LRP4 (physical association). anti tag coimmunoprecipitation, epithelial cell, embryonic kidney cell line, PMID 26186194
ZNF187 interacts with RBM34 (physical association). anti tag coimmunoprecipitation, epithelial cell, embryonic kidney cell line, PMID 26186194
ZNF187 interacts with RPL26L1 (physical association). anti tag coimmunoprecipitation, epithelial cell, embryonic kidney cell line, PMID 26186194
ZNF187 interacts with TRIM11 (physical association). anti tag coimmunoprecipitation, epithelial cell, embryonic kidney cell line, PMID 26186194